Regulon: SahR regulon
Species: Sphingomonas wittichii RW1
Database: RegPrecise 3
Biological process: Methionine metabolism
Effector: S-adenosylhomocysteine
Regulator family: ArsR
Regulator locus tag: Swit_2402
Regulog: SahR - Sphingomonadales
Regulator type: Transcription factor
Regulation mode: repressor
Size: 7 genes in 4 operons
Method: comparative genomics reconstruction; positions are relative to the first gene's start codon

Regulated operons:
Operon metK
  Site: ATATAACGAAGTCTTTATAT at -79 (score 5.7)
  metK (Swit_3373): S-adenosylmethionine synthetase (EC 2.5.1.6)
Operon ahcY
  Site: ATATAAAGAAACCTTTATAT at -102 (score 6.3)
  ahcY (Swit_2674): Adenosylhomocysteinase (EC 3.3.1.1)
Operon Swit_4786
  Site: ATATAAAGTTTTCTTTATAT at -558 (score 6.3)
  Swit_4786: 5-methyltetrahydropteroyltriglutamate--homocysteine methyltransferase (EC 2.1.1.14)
Operon sahR-metF-metH2-metH
  Site: ATATAAAGATTTCTTTATGT at -16 (score 6.7)
  sahR (Swit_2402): Transcriptional regulator of methionine metabolism, ArsR family
  metF (Swit_2401): 5,10-methylenetetrahydrofolate reductase (EC 1.5.1.20)
  metH2 (Swit_2400): 5-methyltetrahydrofolate--homocysteine methyltransferase (EC 2.1.1.13)
  metH (Swit_2399): 5-methyltetrahydrofolate--homocysteine methyltransferase (EC 2.1.1.13)
